Organism: Mus musculus
Source: miRTarBase
Content: experimentally tested microRNA to target interactions; genes are those of the organism named

Weak evidence from HITS-CLIP聽, PMID 24038734 (2):
- Ankrd69 (ankyrin repeat domain 69)
- Vav3 (vav guanine nucleotide exchange factor 3)

microRNA: hsa-miR-7114-3p
